Mutations in PDGFRA promote the proliferation and metastasis of tumors
Gene Mutations and Related Molecular Events in Distant Metastasis of Cervical Cancer: A Review. Yinghua Guo, et al. Int J Med Sci. 2026;23(3). PMC12964585, F2

Mutations in PDGFRA promote the proliferation and metastasis of tumors. Upon ligand binding, PDGFRA activates key downstream signaling cascades, including the MAPK, PI3K-AKT-mTOR, Rho GTPases, and EMT pathways. These events collectively drive cell cycle acceleration (G1-S/M progression) and facilitate the metastatic process (intravasation and extravasation) by promoting cytoskeleton rearrangement and invasiveness

Candidate Homo sapiens genes, from OCR of the figure and alias matching: PDGFRA, GRB2, MMP9, RHO, MTOR, CDC42, CDK4, CDK6, CDK2, CDK1
Candidate Mus musculus genes, from OCR of the figure and alias matching: Pdgfra, Grb2, ras, Mmp9, Rho, Mtor, Cdc42, Cdk4, Cdk6, Cdk2, Cdk1
